Organism: Mus musculus

Receptors in cell-cell communication lists:
- Ldlr (Low-density lipoprotein receptor): listed by LIANA mouse consensus, OmniPath ligrecextra; PMID 32196115
- A0A0R4J0I9: listed by OmniPath ligrecextra; PMID 32196115
- Lrp1 (Prolow-density lipoprotein receptor-related protein 1): listed by LIANA mouse consensus
- Lrp2 (Low-density lipoprotein receptor-related protein 2): listed by LIANA mouse consensus

Ligand: Apoc2
Protein name: Apolipoprotein C-II